Possible Homo sapiens genes, matched automatically to the figure's text: MAFG, DNMT3B, BACH1, CHD8

Caption: Model for BRAF(V600E)-directed recruitment of MAFG and its corepressors to CIMP and HIM gene promoters. Increased BRAF/MEK/ERK signaling results in ERK-directed phosphorylation of MAFG. Phosphorylation of MAFG prevents its polyubiquitination and subsequent proteasomal-mediated degradation, leading to increased MAFG levels, which drives DNA binding. DNA-bound MAFG recruits a corepressor complex that includes BACH1, CHD8, and DNMT3B, leading to promoter hypermethylation and transcriptional silencing of CIMP and HIM genes.
Paper: Common BRAF(V600E)-directed pathway mediates widespread epigenetic silencing in colorectal cancer and melanoma. Minggang Fang, et al. Proc Natl Acad Sci U S A. 2016 Feb 2;113(5):1250-1255. PMC4747705, F6
Pathway figure: BRAF(V600E)-directed recruitment of MAFG and its corepressors to CIMP and HIM gene promoters
